Pathway figure: Dynamics of carbon metabolic pathways throughout the chilling duration process
Paper: Metabolomics analysis reveals Embden Meyerhof Parnas pathway activation and flavonoids accumulation during dormancy transition in tree peony. Tao Zhang, et al. BMC Plant Biol. 2020;20:484. PMC7583197, F4

Caption: Dynamics of carbon metabolic pathways throughout the chilling duration process. The metabolite amounts were shown in heatmaps as 0, 7, 14, 21, and 28 d from left to right, respectively. G6P (glucose 6-phosphate), F6P (fructose 6-phosphate), GAP (3-phosphoglyceraldehyde), PEP (phosphoenolpyruvate)
